Organisms with evidence: Escherichia coli str. K-12 substr. MG1655
Source: MetaCyc

Reaction steps:
1. a [DsbD protein] with reduced L-cysteine residues + an intra-protein disulfide [out] => a [DsbD protein] carrying a disulfide bond + two reduced cysteine residues in a protein [out] (EC 1.8.4.16)
   enzyme: thiol-disulfide exchange [Escherichia coli], encoded by dsbD
   follows step 2
2. a reduced thioredoxin + a [DsbD protein] carrying a disulfide bond [out] => an oxidized thioredoxin + a [DsbD protein] with reduced L-cysteine residues [out] (EC 1.8.4.16)
   enzyme: thioredoxin:disulfide oxidoreductase, gene not recorded

Genes (1): dsbD

This is the pathway periplasmic disulfide bond reduction

Identifier: PWY0-1600
Pathway class: Protein Modification
Linked pathways: a protein with reduced L-cysteine residues -> periplasmic disulfide bond formation
Expected taxonomic range: Bacteria
